Relations of Homo sapiens COMT in PANTHER, through Pathway Commons
The pairs below are inferred automatically from reactions and complexes. Any citations are for those, not for the pair itself.

COMT catalyses a step that follows the step catalysed by STX12; STX7; VTI1B.